Cytochrome P450 2J2 (gene CYP2J2, UniProt P51589, HMDBP01565, locus 1p31.3-p31.2); also called Arachidonic acid epoxygenase, CYPIIJ2

Organism: Homo sapiens
EC: 1.14.14.-, 1.14.14.74, 1.14.14.73, 5.4.4.7
Location: Peripheral membrane protein; Peripheral membrane protein; Endoplasmic reticulum membrane; Microsome membrane
General function: Involved in monooxygenase activity
Specific function: This enzyme metabolizes arachidonic acid predominantly via a NADPH-dependent olefin epoxidation to all four regioisomeric cis-epoxyeicosatrienoic acids. One of the predominant enzymes responsible for the epoxidation of endogenous cardiac arachidonic acid pools.
Domains: p450 (PF00067)

Reactions:
RH+reduced flavoprotein + Oxygen = ROH+oxidized flavoprotein + Water (experimental data)

Pathways:
Acetaminophen  Action Pathway (SMP00710); Acetylsalicylic Acid Action Pathway (SMP00083); Antipyrine Action Pathway (SMP00692); Antrafenine Action Pathway (SMP00693); Arachidonic Acid Metabolism (SMP00075); Arachidonic acid metabolism (map00590); Bromfenac Action Pathway (SMP00102); Carprofen Action Pathway (SMP00694); Celecoxib Action Pathway (SMP00096); Diclofenac Action Pathway (SMP00093); Diflunisal Action Pathway (SMP00289); Etodolac Action Pathway (SMP00084); Etoricoxib Action Pathway (SMP00695); Fenoprofen Action Pathway (SMP00696); Flurbiprofen Action Pathway (SMP00697); Ibuprofen Action Pathway (SMP00086); Indomethacin Action Pathway (SMP00104); Ketoprofen Action Pathway (SMP00085); Ketorolac Action Pathway (SMP00098); Leukotriene C4 Synthesis Deficiency (SMP00353); Linoleic acid metabolism (map00591); Lornoxicam Action Pathway (SMP00700); Lumiracoxib Action Pathway (SMP00699); Magnesium salicylate Action Pathway (SMP00698); Mefenamic Acid Action Pathway (SMP00109); Meloxicam Action Pathway (SMP00106); Nabumetone Action Pathway (SMP00114); Naproxen Action Pathway (SMP00120); Nepafenac Action Pathway (SMP00702); Oxaprozin Action Pathway (SMP00113); Phenylbutazone Action Pathway (SMP00701); Piroxicam Action Pathway (SMP00077); Rofecoxib Action Pathway (SMP00087); Salicylate-sodium Action Pathway (SMP00708); Salicylic Acid Action Pathway (SMP00709); Salsalate Action Pathway (SMP00707); Serotonergic synapse (map04726); Sulindac Action Pathway (SMP00094); Suprofen Action Pathway (SMP00101); Tenoxicam Action Pathway (SMP00706); Tiaprofenic Acid Action Pathway (SMP00705); Tolmetin Action Pathway (SMP00704); Trisalicylate-choline Action Pathway (SMP00703); Valdecoxib Action Pathway (SMP00116)

Associated metabolites:
Heme; NADPH; Androstenedione; Formic acid; Estrone; Estradiol; NADP; Testosterone; Linoleic acid; Arachidonic acid; Parathion; Oxygen; Formaldehyde; Caffeine; all-trans-Retinoic acid; Paraxanthine; Valproic acid; Water; 5,6-Epoxy-8,11,14-eicosatrienoic acid; 8,9-Epoxyeicosatrienoic acid; Testosterone sulfate; Hydrogen sulfide; 19-Hydroxyandrost-4-ene-3,17-dione; 7a-Hydroxytestosterone; 19-Oxotestosterone; 6-Hydroxymelatonin; 15(S)-HPETE; 14,15-Epoxy-5,8,11-eicosatrienoic acid; 11,12-Epoxyeicosatrienoic acid; 16(R)-HETE; 11,12,15-THETA; 11H-14,15-EETA; 11,14,15-THETA; 9,10-Epoxyoctadecenoic acid; 12,13-EpOME; Codeine; Citalopram; 15H-11,12-EETA; 19-Oxoandrost-4-ene-3,17-dione; 19-Hydroxytestosterone; 19(S)-HETE; Vitamin D3 (PMID 16842832, 20619365); Masoprocol (PMID 19934256); Terfenadine (PMID 19934256); Astemizole (PMID 19934256); Cyclosporin A; S-Oxide

Gene Ontology:
Biological process: linoleic acid metabolic process; xenobiotic metabolic process; epoxygenase P450 pathway; regulation of heart contraction
Cellular component: endoplasmic reticulum membrane
Function: heme binding; cation binding; metal ion binding; binding; catalytic activity; ion binding; transition metal ion binding; oxidoreductase activity; electron carrier activity; iron ion binding; oxidoreductase activity, acting on paired donors, with incorporation or reduction of molecular oxygen, reduced flavin or flavoprotein as one donor, and incorporation of one atom of oxygen; monooxygenase activity
Molecular function: linoleic acid epoxygenase activity; arachidonic acid 14,15-epoxygenase activity; arachidonic acid 11,12-epoxygenase activity; aromatase activity; heme binding; iron ion binding; electron carrier activity
Process: oxidation reduction; metabolic process

References:
PMID 15489334, PMID 8631948, PMID 11901223